Regulator: S1PR1
Type: protein
Organism: Homo sapiens
Identifier: P21453
Protein name: Sphingosine 1-phosphate receptor 1

Targets:
S1PR1 up-regulates GNAI1 (indirect). PMID 9488656
S1PR1 up-regulates the activity of GNA12 by binding. PMID 35302493
S1PR1 up-regulates the activity of GNA13 by binding. PMID 35302493
S1PR1 up-regulates the activity of GNA15 by binding. PMID 35302493
S1PR1 up-regulates the activity of GNAI1 by binding. PMID 35302493, PMID 31160049
S1PR1 up-regulates the activity of GNAI2 by binding. PMID 35302493
S1PR1 up-regulates the activity of GNAI3 by binding. PMID 31160049
S1PR1 up-regulates the activity of GNAO1 by binding. PMID 31160049, PMID 35302493
S1PR1 up-regulates the activity of GNAZ by binding. PMID 31160049